Cxcr3: innate immunity interactions
Curated in InnateDB. Organism: Mus musculus.

- CCL20 interacts with Cxcr3 (physical association). competition binding, pre-B cell, PMID 10556837
- CCL21 interacts with Cxcr3 (physical association). competition binding, pre-B cell, PMID 10556837
- CCL7 interacts with Cxcr3 (physical association). competition binding, pre-B cell, PMID 10556837
- CXCL11 interacts with Cxcr3 (physical association). competition binding, pre-B cell, PMID 10556837
- Cxcr3 interacts with Ccl11 (physical association). competition binding, pre-B cell, PMID 10556837
- Cxcr3 interacts with Cxcl10 (physical association). competition binding, pre-B cell, PMID 10556837
- Cxcr3 interacts with Cxcl9 (physical association). competition binding, pre-B cell, PMID 10556837